Candidate Homo sapiens genes, from OCR of the figure and alias matching: PRKCA, VEGFD, PRKCE, PRKCD, PGF, PRKCQ, PRKCB, VEGFB, VEGFC, VEGFA, PRKCZ, MTOR, ANGPT1, PRKCH, PRKD3, PRKCI, PRKCG

Caption: Schematic diagram on pathogenesis of diabetic nephropathy. In diabetic conditions, high glucose, activation of the polyol pathway, glomerular hyperfiltration, activation of the renin–angiotensin–aldosterone system (RAA), increase of advanced glycation end-product (AGE), increased reactive oxygen species (ROS), activation of diacylglycerol (DAG)/protein kinase C (PKC) pathway and an increase in Tgfb lead to abnormal cellular responses, such as overproduction of extracellular matrices and inflammation in the kidney. Diabetes also affects the production of nitric oxide (NO), Angpt2 and glycocalyx in the glomerular endothelial cells, and leads to endothelial injury. In podocytes, reduced vascular endothelial growth factor (VEGF) A expression increased mechanistic target of rapamycin (mTOR) signaling, and insulin resistance leads to podocyte dysfunction resulting in podocyte detachment and apoptosis. Furthermore, recent findings show that tubulointerstitial fibrosis also plays significant roles. These cell types are tightly connected together, and dysfunctions in one compartment can spread to other cell types.
Paper: Cell biology of diabetic nephropathy: Roles of endothelial cells, tubulointerstitial cells and podocytes. Yoshiro Maezawa, et al. J Diabetes Investig. 2015 Jan;6(1):3-15. PMC4296695, F1
Pathway figure: Schematic diagram on pathogenesis of diabetic nephropathy
